Curated chemical-gene interactions, Comparative Toxicogenomics Database
Organism: organism not stated

The compound results in increased activity of protein:
- RARG (PMID 12958071)

Compound: 3-(4'-hydroxy-3'-adamantylbiphenyl-4-yl)acrylic acid (MeSH C472791)
